Protein: PCSK7 (proprotein convertase subtilisin/kexin type 7)
Species: Homo sapiens
Database: PhosphoSitePlus regulatory sites
Protein type: EC 3.4.21.-; Membrane protein, integral; Protease
UniProt: Q16549

Modified sites with a known effect (1):
- S505 phosphorylation: AIPQSPRsLEVLWNV | function: protein stabilization | note: decreases TG levels | PMID 31945259
